chitin deacetylation

Source: MetaCyc pathway diagram

Processes:
1. H2O + chitin => chitosan + acetate
   catalysed by: chitin deacetylase 2; chitin deacetylase 1; Cda [extracellular region]
2. acetate + ATP + coenzyme A => diphosphate + acetyl-CoA + AMP
   catalysed by: acetyl CoA synthetase 1; AcsA (needs or is activated by 3-hydroxypropanoate); acetyl CoA synthetase 2; ACS (inhibited by propanoate, acetoacetate); Acs
3. H2O + glyoxylate + acetyl-CoA => H+ + coenzyme A + (S)-malate
   catalysed by: malate synthase; AceB (needs or is activated by Mg2+) (inhibited by oxalate, pyruvate); MLS; GlcB [plasma membrane]; GlcB (needs or is activated by Mg2+) (inhibited by glycolate, pyruvate, oxalate); malate/β-methylmalate synthase; YIR031C; YNL117W; GlcB [plasma membrane] (needs or is activated by Mg2+ [plasma membrane], Mn2+ [plasma membrane]) (inhibited by (S)-malate [plasma membrane], 3-bromopyruvate [plasma membrane], oxalate [plasma membrane], phosphoenolpyruvate [plasma membrane])
4. NAD+ + (S)-malate => NADH + CO2 + pyruvate
   catalysed by: malic enzyme (NAD); malic enzyme (NAD) [mitochondrion]; (S)-malate dehydrogenase (NAD+, pyruvate-forming) (malic enzyme small subunit, malic enzyme large subunit); NAD+-dependent malic enzyme, mitochondrial (needs or is activated by fumarate [mitochondrial matrix], Mg2+ [mitochondrial matrix], Mn2+ [mitochondrial matrix], oxalate [mitochondrial matrix]) (inhibited by diethylpyrocarbonate [mitochondrial matrix], Cd2+ [mitochondrial matrix], oxalate [mitochondrial matrix], N-ethylmaleimide [mitochondrial matrix], diacetyl [mitochondrial matrix], 5,5'-dithio-bis-2-nitrobenzoate [mitochondrial matrix], 4,4'-dithiodipyridine [mitochondrial matrix]); NAD-dependent malic enzyme, mitochondrial; MaeE; malic enzyme (NAD) [mitochondrion] (needs or is activated by coenzyme A [mitochondrion], acetyl-CoA [mitochondrion], Mn2+ [mitochondrion]); MaeA (needs or is activated by Mn2+, asp) (inhibited by coenzyme A, (S)-malate, oxaloacetate, acetyl-CoA, ATP, NAD+)
5. H+ + pyruvate => acetaldehyde + CO2
   catalysed by: PDC [cytoplasm] (inhibited by K+ [cytoplasm], potassium chloride [cytoplasm]); pyruvate decarboxylase / pyruvate ferredoxin oxidoreductase (PorD, PorA, PorG, PorB); pyruvate decarboxylase 2; pyruvate decarboxylase 1; Pdc; pyruvate decarboxylase; Cre03.g165700.t1.2; pyruvate decarboxylase 3
6. ethanol + NAD+ <=> NADH + acetaldehyde + H+
   catalysed by: AdhE; UDPGDH; AdhP (inhibited by pyrazole, 4-methylpyrazole); alcohol dehydrogenase III; alcohol dehydrogenase; EutG; alcohol dehydrogenase II; alcohol dehydrogenase I; alcohol dehydrogenase (inhibited by pyrazole); alcohol dehydrogenase V; alcohol dehydrogenase 2 (inhibited by 4-methylpyrazole, a sulfoxide, N-isopropylformamide); FadH (needs or is activated by Zn2+) (inhibited by EDTA); 133318 [chloroplast]; Adh; FurX

Identifier: PWY-7118
